Relations of Homo sapiens CXCL11 in Comparative Toxicogenomics Database, through Pathway Commons
This database curates links between chemicals and genes. Its gene-to-gene pairs are inferred by rule, often only because both genes are linked to the same chemical, so the cited papers may not show a direct effect.

CXCL11 has its expression controlled by CAMP; IFNB1; TGFB1 [PMID 30165855]; TLR2; TNF.
CXCL11 has its state changed by CTSB; CTSL.
CXCL11 is affected by (-)-demecolcine [PMID 23649840]; 1-nitropyrene [PMID 19428942, 19879285]; 17beta-estradiol [PMID 15557169, 17404688, 30165855]; 2,3,7,8-tetrachlorodibenzodioxine [PMID 21570461, 21889950, 22298810, 28351761, 28922406]; 22-Hydroxycholesterol [PMID 19426978]; 3,3',4,4',5-pentachlorobiphenyl [PMID 28351761]; CH-223191 [PMID 28655636]; N(alpha)-methyl-L-tryptophan [PMID 31054353]; N-Nitrosopyrrolidine [PMID 32234424]; S-(1,2-dichlorovinyl)-L-cysteine [PMID 35811015]; Vincristine [PMID 23649840]; aflatoxin B1 [PMID 22100608]; all-trans-retinoic acid [PMID 21934132]; benzo[a]pyrene [PMID 28351761, 32234424]; beta-naphthoflavone [PMID 32151702]; bilirubin IXalpha [PMID 20196124]; biotin [PMID 15219929]; calcitriol [PMID 16002434, 21592394]; cannabidiol [PMID 31250491]; cannabinoid [PMID 31250491]; chondroitin sulfate [PMID 25833952]; deoxynivalenol [PMID 27757495]; endocannabinoid [PMID 30102254]; erlotinib hydrochloride [PMID 24979617]; ethyl methanesulfonate [PMID 23649840].
CXCL11 is affected by formaldehyde [PMID 23649840, 28937961]; fragrance [PMID 24768652]; fulvestrant [PMID 15557169]; fumonisin B1 [PMID 27757495]; gadodiamide [PMID 20959327]; gemcitabine [PMID 24979617]; iron(2+) sulfate (anhydrous) [PMID 19428942]; lipopolysaccharide [PMID 19428942, 25613284, 35811015]; malathion [PMID 37047231]; methotrexate [PMID 17400583]; methylarsonous acid [PMID 25177542]; nickel atom [PMID 24768652, 25583101]; nickel dichloride [PMID 23090859]; paraquat [PMID 22230393]; progesterone [PMID 15557169, 17404688]; ruxolitinib [PMID 22941906, 28365849]; silicon dioxide [PMID 19428942, 22431001, 23221170, 23806026, 32721576]; succimer [PMID 26378955]; testosterone [PMID 21592394]; titanium dioxide [PMID 19695317, 21259345, 30012374]; tofacitinib [PMID 22941906]; urethane [PMID 28818685]; valproic acid [PMID 29154799]; zinc dichloride [PMID 19428942].
CXCL11 is in a complex with CXCR3.